RASSF2: innate immunity interactions
Curated in InnateDB. Organism: Homo sapiens.

HRAS physically interacts with RASSF2 (physical interaction). anti tag coimmunoprecipitation, kidney cell line, PMID 12732644
KRAS physically interacts with RASSF2 (physical interaction). anti tag coimmunoprecipitation, kidney cell line, PMID 12732644; gst pull down, PMID 12732644; pull down, PMID 12732644